Pathway figure: Summary of the main NO systhetic pathways and NO functions in plant growth, development and defense processes
Paper: Hydrogen Peroxide Signaling in Plant Development and Abiotic Responses: Crosstalk with Nitric Oxide and Calcium. Lijuan Niu, et al. Front Plant Sci. 2016;7:230. PMC4777889, F2

Caption: Summary of the main NO systhetic pathways and NO functions in plant growth, development and defense processes. NO may be synthesized by enzymatically and non-enzymatically pathways. In enzymatic pathway, nitrate reductase (NR; Rockel et al., ), Nitrite-NO reductase (Ni-NOR; Stöhr et al., ) and xanthine oxidase (XOR; Corpas et al., ) could convert NO and NO to NO. Meanwhile, because of NOS-like enzyme (Guo et al., ), L-Arginine may be catalyzed to NO. In non-enzymatic pathway, N could be transformed to NO through nitrification and denitrification (Skiba et al., ). NO plays an important signaling molecule in plant. It could regulate developmental and physiological processes such as seed germination (Wang et al., ), root development (Liao et al., ) and stomatal closure (Shi C. et al., ). Also, it may be involved in response to abiotic stresses such as cold (Fan et al., ), salt (Liu W. et al., ) and drought (Shan et al., ).
